One subsystem of iKS1317 (BioModels BIOMD0000001087), a genome-scale metabolic model of an unnamed organism: 2 reactions and 6 genes.
The model assigns no subsystems; reactions are grouped by the KEGG pathway of their KEGG reaction, so a group may be only a fragment of its pathway.

reaction | equation | compartment | EC | gene rule | PMID
lysine decarboxylase | H+ + L-Lysine => 1,5-Diaminopentane + CO2 | cytoplasm | 4.1.1.18 | SC5F8.21c | -
phenylalanine transaminase | 2-Oxoglutarate + L-Phenylalanine <=> L-Glutamate + Phenylpyruvate | cytoplasm | 2.6.1.9 | SCI39.06 or SCO2053 or SCO3944 or SCO4645 or SCH10.36 | -

Subsystem: Tropane, piperidine and pyridine alkaloid biosynthesis